Regulators of liver cancer stem cells
Regulators of liver cancer stem cells. Kai Liu, et al. World J Stem Cells. 2021 Aug 26;13(8):1127-1133. PMC8422929, F1

Molecular factors that regulate the stemness of liver cancer stem cells. The factors that regulate liver cancer stem cells (LCSCs) include the pluripotency transcription factor (pTF) network, in which pTFs affect the expression of one another to promote the development of LCSCs, the WNT signaling pathway, which is often activated by gene mutations, the IL6/STAT3 pathway, which can also be stimulated by hepatitis B virus or hepatitis C virus, the tumor-suppressive HIPPO pathway, the NOTCH signaling pathway, and hepatocyte growth factor and its downstream MAPK signaling pathway. Specific microRNAs such as miRNA-130b and miRNA-142-3p, and lncRNAs such as HOTAIR and MALAT1 can also promote the stemness of LCSCs. pTF: Pluripotency transcription factor; IL: Interleukin; HBV: Hepatitis B virus; HCV: Hepatitis C virus; YAP: Yes-associated protein; TEAD: TEA domain; iNOS: Inducible nitric oxide synthase; HGF: Hepatocyte growth factor.

Candidate Homo sapiens genes, from OCR of the figure and alias matching: SOX2, NANOG, TBX3, KLF4, HGF, HEY1, AXIN1, STAT3, TP53INP1, HOTAIR, SETD2, MALAT1
